LepD, Cytochrome P450 (MITE MITE0000321; uniprot B8NJG8, genpept EED49867.1)

Organism: Aspergillus flavus NRRL3357
Cluster: leporin B (MIBiG BGC0001445)
Cofactors: Heme, Fe

Reaction 1: hydroxylation. N-hydroxylation of Leporin C to Leporin B
  C/C=C/[C@@H]1Oc2c(-c3ccccc3)c[nH]c(=O)c2C2C1CCC[C@H]2C => CC=C[C@@H]1Oc2c(-c3ccccc3)cn(O)c(=O)c2C2C1CCC[C@H]2C (Hydroxylation of the 2-pyridone (leporin C) to the respective hydroxamic acid, leporin B.) [intermediate]
  reaction SMARTS: [#6:1]/[#6@:2]1-[#6:6]2-[#6:13]3:[#6:24](=[#8:25]):[#7:23]:[#6:22]:[#6:15](-[#6:16]4:[#6:21]:[#6:20]:[#6:19]:[#6:18]:[#6:17]:4):[#6:14]:3-[#8:12]-[#6@@:8](/[#6:9]=[#6:10]-[#6:11])-[#6:7]-2-[#6:5]-[#6:4]-[#6:3]-1>>[#6:1]/[#6@:2]1-[#6:6]2-[#6:13]3:[#6:24](=[#8:25]):[#7:23](-[#8]):[#6:22]:[#6:15](-[#6:16]4:[#6:17]:[#6:18]:[#6:19]:[#6:20]:[#6:21]:4):[#6:14]:3-[#8:12]-[#6@@:8](/[#6:9]=[#6:10]-[#6:11])-[#6:7]-2-[#6:5]-[#6:4]-[#6:3]-1
  evidence: Heterologous expression, Knock-out studies; doi:10.1038/nature23882, doi:10.1016/j.fgb.2015.05.010

References: doi:10.1038/nature23882, doi:10.1016/j.fgb.2015.05.010